Delta-carotene biosynthesis in Oncidium hybrid cultivar (Orchid)

Class: Carotenoid biosynthesis

Member: Lycopene epsilon cyclase, chloroplastic, gene LCY-E, UniProt D9IL24, EC 5.5.1.18
  a carotenoid psi-end derivative = a carotenoid epsilon-end derivative [RHEA:55616]
  Location: Plastid, chloroplast membrane; Multi-pass membrane protein
  Function: Catalyzes the single epsilon-cyclization reaction which converts lycopene to delta-carotene and neurosporene to alpha-zeacarotene. Required for lutein biosynthesis.
  Evidence for the pathway: curator inference
